PPP1R14A (protein phosphatase 1, regulatory (inhibitor) subunit 14A)
Signalling relations curated in SPIKE. Organism: Homo sapiens.

Upstream: DAPK3 activates (+) PPP1R14A by dephosphorylation [MacDonald 2001, PMID 11287002]
Downstream: PPP1R14A inhibits (-) myosin phosphatase by physical interaction, acting on PPP1CA [Ito 2004, PMID 15124925]
Interacts with: CSNK1A1 [PMID 12062430]; PRNP [PMID 18482256]